mmu-miR-290a-5p
Mus musculus, miRTarBase

Content: experimentally tested microRNA to target interactions; genes are those of the organism named

Weak evidence from HITS-CLIP, PMID 19536157 (3):
- Abca6 (ATP-binding cassette, sub-family A member 6)
- Gda (guanine deaminase)
- Wdr26 (WD repeat domain 26)

Weak evidence from HITS-CLIP, PMID 21258322 (117):
- Rnd1 (Rho family GTPase 1)
- Fbxl3 (F-box and leucine-rich repeat protein 3)
- Homer2 (homer scaffolding protein 2)
- Mtrr (5-methyltetrahydrofolate-homocysteine methyltransferase reductase)
- Stom (stomatin)
- Cdk7 (cyclin dependent kinase 7)
- Idi2 (isopentenyl-diphosphate delta isomerase 2)
- Chic1 (cysteine-rich hydrophobic domain 1)
- Ftsj1 (FtsJ RNA 2'-O-methyltransferase 1)
- Ca8 (carbonic anhydrase 8)
- 6030458C11Rik (RIKEN cDNA 6030458C11 gene)
- Sgms2 (sphingomyelin synthase 2)
- Ddx55 (DEAD box helicase 55)
- Ddx19b (DEAD box helicase 19b)
- C5ar2 (complement component 5a receptor 2)
- Tprkb (Tp53rk binding protein)
- Zfp932 (zinc finger protein 932)
- Ripor2 (RHO family interacting cell polarization regulator 2)
- Ric3 (RIC3 acetylcholine receptor chaperone)
- Abcc9 (ATP-binding cassette, sub-family C member 9)
- Ppih (peptidyl prolyl isomerase H)
- Nkiras1 (NFKB inhibitor interacting Ras-like protein 1)
- Adra2b (adrenergic receptor, alpha 2b)
- Rasgrp1 (RAS guanyl releasing protein 1)
- Rp2 (retinitis pigmentosa 2 homolog)
- Sh2d4a (SH2 domain containing 4A)
- Ctsa (cathepsin A)
- Cbln3 (cerebellin 3 precursor protein)
- Zbtb2 (zinc finger and BTB domain containing 2)
- Akap11 (A kinase anchor protein 11)
- Gmeb1 (glucocorticoid modulatory element binding protein 1)
- Xrcc2 (X-ray repair complementing 2)
- Slc35g1 (solute carrier family 35, member G1)
- B4galnt2 (beta-1,4-N-acetyl-galactosaminyl transferase 2)
- Xkr8 (XK related 8)
- Celf5 (CUGBP, Elav-like family member 5)
- Prpf4 (pre-mRNA processing factor 4)
- Man2a2 (mannosidase 2, alpha 2)
- Exosc4 (exosome component 4)
- Dusp3 (dual specificity phosphatase 3 (vaccinia virus phosphatase VH1-related))
- Glrx2 (glutaredoxin 2)
- 4930579G24Rik (RIKEN cDNA 4930579G24 gene)
- Nip7 (NIP7, nucleolar pre-rRNA processing protein)
- Rbm34 (RNA binding motif protein 34)
- Mfap1a (microfibrillar-associated protein 1A)
- Rangap1 (RAN GTPase activating protein 1)
- Marveld3 (MARVEL (membrane-associating) domain containing 3)
- Csf2rb (colony stimulating factor 2 receptor, beta, low-affinity (granulocyte-macrophage))
- Decr2 (2-4-dienoyl-Coenzyme A reductase 2, peroxisomal)
- Zmat3 (zinc finger matrin type 3)
- Ube2v2 (ubiquitin-conjugating enzyme E2 variant 2)
- Il1rl1 (interleukin 1 receptor-like 1)
- Bach2 (BTB and CNC homology, basic leucine zipper transcription factor 2)
- Disp3 (dispatched RND transporter family member 3)
- Hgh1 (HGH1 cochaparone)
- Zfp866 (zinc finger protein 866)
- Rcan3 (regulator of calcineurin 3)
- Zfp446 (zinc finger protein 446)
- Ifngr2 (interferon gamma receptor 2)
- Mfn1 (mitofusin 1)
- Syt15 (synaptotagmin XV)
- Tbl1xr1 (Tbl1x/y related 1)
- Tcea1 (transcription elongation factor A (SII) 1)
- Crx (cone-rod homeobox)
- Tox4 (TOX high mobility group box family member 4)
- Samd8 (sterile alpha motif domain containing 8)
- Rragd (Ras-related GTP binding D)
- Anapc16 (anaphase promoting complex subunit 16)
- Zfp830 (zinc finger protein 830)
- Rhpn2 (rhophilin, Rho GTPase binding protein 2)
- Gm11545 (predicted gene 11545)
- Snx30 (sorting nexin family member 30)
- Ttc23 (tetratricopeptide repeat domain 23)
- Zfp345 (zinc finger protein 345)
- Elf1 (E74 like ETS transcription factor 1)
- Rac2 (Rac family small GTPase 2)
- Bloc1s3 (biogenesis of lysosomal organelles complex-1, subunit 3)
- Plekhh1 (pleckstrin homology, MyTH4 and FERM domain containing H1)
- Xkrx (XK related, X-linked)
- Pou4f1 (POU domain, class 4, transcription factor 1)
- Aida (axin interactor, dorsalization associated)
- N4bp2l2 (NEDD4 binding protein 2-like 2)
- Plekhg1 (pleckstrin homology and RhoGEF domain containing G1)
- Ptpn2 (protein tyrosine phosphatase, non-receptor type 2)
- Cybrd1 (cytochrome b reductase 1)
- P2ry4 (pyrimidinergic receptor P2Y, G-protein coupled, 4)
- Commd8 (COMM domain containing 8)
- Ints6 (integrator complex subunit 6)
- Slc23a1 (solute carrier family 23 (nucleobase transporters), member 1)
- Lrrc14b (leucine rich repeat containing 14B)
- Zfp354a (zinc finger protein 354A)
- Taf1a (TATA-box binding protein associated factor, RNA polymerase I, A)
- Mcm5 (minichromosome maintenance complex component 5)
- Camk4 (calcium/calmodulin-dependent protein kinase IV)
- Tmem245 (transmembrane protein 245)
- Urb2 (URB2 ribosome biogenesis 2 homolog (S. cerevisiae))
- Klhl41 (kelch-like 41)
- Zfp329 (zinc finger protein 329)
- Kl (klotho)
- Cyb5d2 (cytochrome b5 domain containing 2)
- Plek (pleckstrin)
- Xcr1 (chemokine (C motif) receptor 1)
- Neurl1b (neuralized E3 ubiquitin protein ligase 1B)
- Pbxip1 (pre B cell leukemia transcription factor interacting protein 1)
- Uvssa (UV stimulated scaffold protein A)
- Vamp3 (vesicle-associated membrane protein 3)
- Tigd3 (tigger transposable element derived 3)
- Crtc3 (CREB regulated transcription coactivator 3)
- Pigh (phosphatidylinositol glycan anchor biosynthesis, class H)
- Gga2 (golgi associated, gamma adaptin ear containing, ARF binding protein 2)
- Epb42 (erythrocyte membrane protein band 4.2)
- Exosc1 (exosome component 1)
- Npy1r (neuropeptide Y receptor Y1)
- Rab27b (RAB27B, member RAS oncogene family)
- Birc5 (baculoviral IAP repeat-containing 5)
- Inip (INTS3 and NABP interacting protein)
- Iws1 (IWS1, SUPT6 interacting protein)

Weak evidence from HITS-CLIP, PMID 23142080 (2):
- Celf2 (CUGBP, Elav-like family member 2)
- Casz1 (castor zinc finger 1)

Weak evidence from HITS-CLIP, PMID 23597149 (4):
Cd93, Gjc3, Cflar, Synb

Weak evidence from HITS-CLIP, PMID 25083871 (30):
Atf6, Camk1d, Cdc25c, Cts8, Dcaf17, Dcp2, Etv6, Frk, Gal3st3, Gata1, Gm5148, Hapln4, Hccs, Hhat, Hmgb1, Il17re, Kif1c, Kif3a, Larp4, Nrbp2, Pdcd4, Psmd9, Rplp0, Sprr2a1, Sprr2a2,
Tnfrsf10b, Topors, Zbtb8b, Zfp706, Zfp941
